Left side:
- 1-(9Z-octadecenoyl)-sn-glycero-3-phosphoethanolamine [1-oleoyl-sn-glycero-3-phosphoethanolamine zwitterion]: CHEBI:74971; formula C23H46NO7P, charge 0; SMILES CCCCCCCC/C=C\CCCCCCCC(=O)OC[C@@H](O)COP(=O)([O-])OCC[NH3+]
- tetradecanoyl-CoA [myristoyl-CoA(4−)]: CHEBI:57385; formula C35H58N7O17P3S, charge -4; SMILES CCCCCCCCCCCCCC(=O)SCCNC(=O)CCNC(=O)[C@H](O)C(C)(C)COP(=O)([O-])OP(=O)([O-])OC[C@H]1O[C@@H](n2cnc3c(N)ncnc32)[C@H](O)[C@@H]1OP(=O)([O-])[O-]
Right side:
- 1-(9Z)-octadecenoyl-2-tetradecanoyl-sn-glycero-3-phosphoethanolamine [1-oleoyl-2-myristoyl-sn-glycero-3-phosphoethanolamine zwitterion]: CHEBI:78814; formula C37H72NO8P, charge 0; SMILES CCCCCCCC/C=C\CCCCCCCC(=O)OC[C@H](COP(=O)([O-])OCC[NH3+])OC(=O)CCCCCCCCCCCCC
- CoA [coenzyme A(4−)]: CHEBI:57287; formula C21H32N7O16P3S, charge -4; SMILES CC(C)(COP(=O)([O-])OP(=O)([O-])OC[C@H]1O[C@@H](n2cnc3c(N)ncnc32)[C@H](O)[C@@H]1OP(=O)([O-])[O-])[C@@H](O)C(=O)NCCC(=O)NCCS
Reaction SMILES (left to right): CCCCCCCC/C=C\CCCCCCCC(=O)OC[C@@H](O)COP(=O)([O-])OCC[NH3+].CCCCCCCCCCCCCC(=O)SCCNC(=O)CCNC(=O)[C@H](O)C(C)(C)COP(=O)([O-])OP(=O)([O-])OC[C@H]1O[C@@H](N2C=NC3=C2N=CN=C3N)[C@H](O)[C@@H]1OP(=O)([O-])[O-]>>CCCCCCCC/C=C\CCCCCCCC(=O)OC[C@H](COP(=O)([O-])OCC[NH3+])OC(=O)CCCCCCCCCCCCC.CC(C)(COP(=O)([O-])OP(=O)([O-])OC[C@H]1O[C@@H](N2C=NC3=C2N=CN=C3N)[C@H](O)[C@@H]1OP(=O)([O-])[O-])[C@@H](O)C(=O)NCCC(=O)NCCS
Status: approved, chemically balanced.

Enzymes curated in Swiss-Prot (1 proteins, 1 organisms):
- Saccharomyces cerevisiae (strain ATCC 204508 / S288c) (Baker's yeast): ALE1, Lysophospholipid acyltransferase (Q08548; physiological direction left-to-right; experimental; PMID:17652094)

Literature: PMID:17652094

These participants make up RHEA:42240: 1-(9Z-octadecenoyl)-sn-glycero-3-phosphoethanolamine + tetradecanoyl-CoA = 1-(9Z)-octadecenoyl-2-tetradecanoyl-sn-glycero-3-phosphoethanolamine + CoA
